RIG-I-NFKB signaling pathway
KEGG network element N00688, Homo sapiens
Type: Reference

Definition
RNA -> RIGI -> MAVS -> IKK -> NFKBIA -> NFKB => (IFNA,IFNB1)

Steps
1. RNA activates RIGI.
2. RIGI activates MAVS.
3. MAVS activates IKK (CHUK+IKBKB+IKBKG).
4. IKK acts upstream of NFKBIA.
5. NFKBIA acts upstream of NFKB (NFKB1+RELA).
6. NFKB induces expression of (IFNA,IFNB1) (((IFNA1, IFNA2, IFNA4, IFNA5, IFNA6, IFNA7, IFNA8, IFNA10, IFNA13, IFNA14, IFNA16, IFNA17, IFNA21), IFNB1)).

Metabolites
  RNA (C00046)

Genes
  RIGI; RNA sensor RIG-I (GeneID 23586)
  MAVS; mitochondrial antiviral signaling protein (GeneID 57506)
  CHUK; conserved helix-loop-helix ubiquitous kinase (GeneID 1147)
  IKBKB; inhibitor of nuclear factor kappa B kinase subunit beta (GeneID 3551)
  IKBKG; inhibitor of nuclear factor kappa B kinase subunit gamma (GeneID 8517)
  NFKBIA; NFKB inhibitor alpha (GeneID 4792)
  NFKB1; nuclear factor kappa B subunit 1 (GeneID 4790)
  RELA; RELA proto-oncogene, NF-kB subunit (GeneID 5970)
  IFNA1; interferon alpha 1 (GeneID 3439)
  IFNA2; interferon alpha 2 (GeneID 3440)
  IFNA4; interferon alpha 4 (GeneID 3441)
  IFNA5; interferon alpha 5 (GeneID 3442)
  IFNA6; interferon alpha 6 (GeneID 3443)
  IFNA7; interferon alpha 7 (GeneID 3444)
  IFNA8; interferon alpha 8 (GeneID 3445)
  IFNA10; interferon alpha 10 (GeneID 3446)
  IFNA13; interferon alpha 13 (GeneID 3447)
  IFNA14; interferon alpha 14 (GeneID 3448)
  IFNA16; interferon alpha 16 (GeneID 3449)
  IFNA17; interferon alpha 17 (GeneID 3451)
  IFNA21; interferon alpha 21 (GeneID 3452)
  IFNB1; interferon beta 1 (GeneID 3456)

Network maps
  RLR signaling (nt06519)
  Influenza A virus (IAV) (nt06170)
  Measles virus (MV) (nt06169)

Pathways
  RIG-I-like receptor signaling pathway (hsa04622)

References
  Xie P. TRAF molecules in cell signaling and in human diseases. J Mol Signal 8:7 (2013) doi:10.1186/1750-2187-8-7
  Mu Y et al. De novo characterization of the spleen transcriptome of the large yellow croaker (Pseudosciaena crocea) and analysis of the immune relevant genes and pathways involved in the antiviral response. PLoS One 9:e97471 (2014) doi:10.1371/journal.pone.0097471
  Arnoult D et al. The role of mitochondria in cellular defense against microbial infection. Semin Immunol 21:223-32 (2009) doi:10.1016/j.smim.2009.05.009
  Jensen S and Thomsen AR. Sensing of RNA viruses: a review of innate immune receptors involved in recognizing RNA virus invasion. J Virol 86:2900-10 (2012) doi:10.1128/JVI.05738-11
